a 1-arachidonoyl-2-acyl-sn-glycerol 3-phosphate (cpd43822) in ModelSEED biochemistry

formula C24H36O8PR, charge -2; SMILES *C(=O)O[C@H](COC(=O)CCC/C=C\C/C=C\C/C=C\C/C=C\CCCCC)COP(=O)([O-])[O-]

MetaCyc 1-Arachidonoyl-2-Acyl-Glycerol-P

Formed in:
- ACYL-COA + 1-(5Z,8Z,11Z,14Z-eicosatetraenoyl)-sn-glycero-3-phosphate <=> CoA + a 1-arachidonoyl-2-acyl-sn-glycerol 3-phosphate (rxn59718)
Consumed in:
- H2O + a 1-arachidonoyl-2-acyl-sn-glycerol 3-phosphate <=> Phosphate + a 1-arachidonoyl-2-acyl-sn-glycerol (rxn57975)